Curated chemical-gene interactions, Comparative Toxicogenomics Database
Organism: Homo sapiens

The compound results in increased activity of protein:
- BDKRB1 (PMID 11880373)

Interactions in context:
- 2-(2-(4-(4-nitrobenzyloxy)phenyl)ethyl)isothiourea methanesulfonate inhibits the reaction [[the compound results in increased activity of BDKRB1 protein] which results in increased abundance of Calcium] (PMID 15703175)
- dexamethasone 21-phosphate inhibits the reaction [IL1B protein promotes the reaction [the compound binds to BDKRB1 protein]] (PMID 17931716)
- dexamethasone 21-phosphate inhibits the reaction [TNF protein promotes the reaction [the compound binds to BDKRB1 protein]] (PMID 17931716)
- IL1B protein promotes the reaction [the compound binds to BDKRB1 protein] (PMID 17931716)
- IL1RN protein inhibits the reaction [IL1B protein promotes the reaction [the compound binds to BDKRB1 protein]] (PMID 17931716)
- [the compound results in increased activity of BDKRB1 protein] which results in increased abundance of Calcium (PMID 15703175)
- Sodium affects the reaction [[the compound results in increased activity of BDKRB1 protein] which results in increased abundance of Calcium] (PMID 15703175)
- TNF protein promotes the reaction [the compound binds to BDKRB1 protein] (PMID 17931716)
- 2-(2-(4-(4-nitrobenzyloxy)phenyl)ethyl)isothiourea methanesulfonate inhibits the reaction [the compound results in increased expression of CCN2 mRNA] (PMID 15703175)
- 2',4'-dichlorobenzamil amiloride inhibits the reaction [the compound results in increased expression of CCN2 mRNA] (PMID 15703175)

Compound: kallidin, des-Arg(10)- (MeSH C052787)
